Msrb2 (MGI:MGI:1923717)
GO-CAM causal activity model. Organism: Mus musculus.

Annotated activities:
- Msrb2 acts causally upstream of or within protein repair [PMID 14699060]
- Msrb2 has peptide-methionine (R)-S-oxide reductase activity [PMID 14699060]
Other statements:
- Msrb2 (located in mitochondrion) [PMID 18614015]